# acetyl-CoA C-acyltransferase
EC 2.3.1.16
Class: Transferases > Acyltransferases > Transferring groups other than aminoacyl groups
Systematic name: acyl-CoA:acetyl-CoA C-acyltransferase
Also called: beta-ketothiolase; 3-ketoacyl-CoA thiolase; KAT; beta-ketoacyl coenzyme A thiolase; beta-ketoacyl-CoA thiolase; beta-ketoadipyl coenzyme A thiolase; beta-ketoadipyl-CoA thiolase; 3-ketoacyl CoA thiolase; 3-ketoacyl coenzyme A thiolase; 3-ketoacyl thiolase; 3-ketothiolase; 3-oxoacyl-CoA thiolase; 3-oxoacyl-coenzyme A thiolase; 6-oxoacyl-CoA thiolase; acetoacetyl-CoA beta-ketothiolase; acetyl-CoA acyltransferase; ketoacyl-CoA acyltransferase; ketoacyl-coenzyme A thiolase; long-chain 3-oxoacyl-CoA thiolase; oxoacyl-coenzyme A thiolase; pro-3-ketoacyl-CoA thiolase; thiolase I; type I thiolase; 2-methylacetoacetyl-CoA thiolase [misleading]

[Reaction]
* acyl-CoA + acetyl-CoA = CoA + 3-oxoacyl-CoA (overall reaction)
* (1a) [acetyl-CoA C-acyltransferase]-S-acyl-L-cysteine + acetyl-CoA = 3-oxoacyl-CoA + [acetyl-CoA C-acyltransferase]-L-cysteine
* (1b) acyl-CoA + [acetyl-CoA C-acyltransferase]-L-cysteine = [acetyl-CoA C-acyltransferase]-S-acyl-L-cysteine + CoA

[Reactions in KEGG]
* Tetradecanoyl-CoA + Acetyl-CoA <=> CoA + 3-Oxopalmitoyl-CoA (R03991)
* 3,24-Dioxocholest-4-en-26-oyl-CoA + CoA <=> 3-Oxochol-4-en-24-oyl-CoA + Propanoyl-CoA (R13467)
* 2 Acetyl-CoA <=> CoA + Acetoacetyl-CoA (R00238)
* Acyl-CoA + Acetyl-CoA <=> CoA + 3-Oxoacyl-CoA (R00391)
* Succinyl-CoA + Acetyl-CoA <=> CoA + 3-Oxoadipyl-CoA (R00829)
* Propanoyl-CoA + Acetyl-CoA <=> CoA + 2-Methylacetoacetyl-CoA (R00927)
* Acetyl-CoA + Butanoyl-CoA <=> CoA + 3-Oxohexanoyl-CoA (R01177)
* Octanoyl-CoA + Acetyl-CoA <=> CoA + 3-Oxodecanoyl-CoA (R03778)
* Lauroyl-CoA + Acetyl-CoA <=> CoA + 3-Oxotetradecanoyl-CoA (R03858)
* Decanoyl-CoA + Acetyl-CoA <=> CoA + 3-Oxododecanoyl-CoA (R04742)
* Hexanoyl-CoA + Acetyl-CoA <=> CoA + 3-Oxooctanoyl-CoA (R04747)
* Benzoylacetyl-CoA + CoA <=> Benzoyl-CoA + Acetyl-CoA (R05506)
* 3-Oxopimeloyl-CoA + CoA <=> Glutaryl-CoA + Acetyl-CoA (R05586)
* OPC6-CoA + Acetyl-CoA <=> CoA + 3-Oxo-OPC8-CoA (R07891)
* OPC4-CoA + Acetyl-CoA <=> CoA + 3-Oxo-OPC6-CoA (R07895)
* (+)-7-Isojasmonic acid CoA + Acetyl-CoA <=> CoA + 3-Oxo-OPC4-CoA (R07899)
* (4Z,7Z,10Z,13Z,16Z,19Z)-Docosahexaenoyl-CoA + Acetyl-CoA <=> CoA + (6Z,9Z,12Z,15Z,18Z,21Z)-3-Oxotetracosahexaenoyl-CoA (R07937)
* (4Z,7Z,10Z,13Z,16Z)-Docosapentaenoyl-CoA + Acetyl-CoA <=> CoA + (6Z,9Z,12Z,15Z,18Z)-3-Oxotetracosapentaenoyl-CoA (R07953)
* 7-Methyl-3-oxo-6-octenoyl-CoA + CoA <=> 5-Methylhex-4-enoyl-CoA + Acetyl-CoA (R08091)
* 5-Methyl-3-oxo-4-hexenoyl-CoA + CoA <=> 3-Methylcrotonyl-CoA + Acetyl-CoA (R08095)
* 3,22-Dioxochol-4-en-24-oyl-CoA + CoA <=> 3-Oxopregnene-20-carboxyl-CoA + Acetyl-CoA (R13471)
* 3-[(3aS,4S,5R,7aS)-5-Hydroxy-7a-methyl-1-oxooctahydro-1H-inden-4-yl]-3-oxopropanoyl-CoA + CoA <=> (3aS,4S,5R,7aS)-5-Hydroxy-7a-methyl-1-oxooctahydro-1H-indene-4-carboxyl-CoA + Acetyl-CoA (R13479)
* 9-Carboxy-6-methyl-3,7-dioxononanoyl-CoA + CoA <=> 7-Carboxy-4-methyl-5-oxoheptanoyl-CoA + Acetyl-CoA (R13483)

[Substrates]
* acyl-CoA; acetyl-CoA; [acetyl-CoA C-acyltransferase]-S-acyl-L-cysteine; [acetyl-CoA C-acyltransferase]-L-cysteine

[Products]
* CoA; 3-oxoacyl-CoA; [acetyl-CoA C-acyltransferase]-L-cysteine; [acetyl-CoA C-acyltransferase]-S-acyl-L-cysteine

[Pathways]
* Fatty acid elongation (map00062)
* Fatty acid degradation (map00071)
* Valine, leucine and isoleucine degradation (map00280)
* Benzoate degradation (map00362)
* alpha-Linolenic acid metabolism (map00592)
* Ethylbenzene degradation (map00642)
* Pinene, camphor and geraniol degradation (map00907)
* Steroid degradation (map00984)
* Biosynthesis of unsaturated fatty acids (map01040)
* Metabolic pathways (map01100)
* Biosynthesis of secondary metabolites (map01110)
* Microbial metabolism in diverse environments (map01120)

[Comment]
* The enzyme, found in both eukaryotes and in prokaryotes, is involved in degradation pathways such as fatty acid beta-oxidation. The enzyme acts on 3-oxoacyl-CoAs to produce acetyl-CoA and an acyl-CoA shortened by two carbon atoms. The reaction starts with the acylation of a nucleophilic cysteine at the active site by a 3-oxoacyl-CoA, with the concomitant release of acetyl-CoA. In the second step the acyl group is transferred to CoA. Most enzymes have a broad substrate range for the 3-oxoacyl-CoA. cf. EC 2.3.1.9, acetyl-CoA C-acetyltransferase.

[Orthologs]
* acetyl-CoA acyltransferase (HADHB, K07509): human HADHB
* acetyl-CoA acyltransferase 1 (ACAA1, POT1, K07513): human ACAA1; budding yeast POT1; Arabidopsis PKT4, PKT3, KAT5
* acetyl-CoA acyltransferase (fadA, fadI, K00632): E. coli fadI, fadA
* acetyl-CoA acyltransferase 2 (ACAA2, K07508): human ACAA2

[History]
* EC 2.3.1.16 created 1961, modified 2019

[References]
* Beinert H et al. A synthesis of dl-cortisone acetate. J Am Chem Soc 75:4111-4112 (1953)
* GOLDMAN DS. Studies on the fatty acid oxidizing system of animal tissues. VII. The beta-ketoacyl coenzyme A cleavage enzyme. J Biol Chem 208:345-57 (1954) PMID:13174544
* STERN JR et al. Enzymatic breakdown and synthesis of acetoacetate. Nature 171:28-30 (1953) PMID:13025466
